Organism: Homo sapiens
Category: Metabolite Pathway / Drug Action

## Compounds and other labels in the diagram
Vildagliptin

Pathway: Vildagliptin Drug Metabolism Action Pathway (SMP0143937, PW145605)